3-hydroxyisobutyric acid
Rattus norvegicus, Comparative Toxicogenomics Database, MeSH C020757

Effects on cell and tissue processes:
- [Saccharin affects amino acid metabolic process] which results in decreased abundance of 3-hydroxyisobutyric acid, in Plasma (PMID 35588986)
- [Clay affects butyrate metabolic process] which results in increased abundance of 3-hydroxyisobutyric acid, in Serum (PMID 34517062)
